MNXR119371: reaction in the MetaNetX namespace

Reaction: 2 PMF [side 1] + plastoquinol-9 [side 2] = 2 PMF [side 2] + plastoquinone-9 [side 2] + 2 e(-) [side 2]
Not balanced or not checked. Transport between compartments.
Compounds:
- PMF (MNXM01; mnx:PMF), H, charge 1, SMILES [H+]
- plastoquinol-9 (MNXM6387; chebi:28026), C53H82O2, charge 0, SMILES CC(C)=CCC/C(C)=C/CC/C(C)=C/CC/C(C)=C/CC/C(C)=C/CC/C(C)=C/CC/C(C)=C/CC/C(C)=C/CC/C(C)=C/CC1=C(O)C(C)=C(C)C(O)=C1
- plastoquinone-9 (MNXM732531; chebi:28377), C53H80O2, charge 0, SMILES CC(C)=CCC/C(C)=C/CC/C(C)=C/CC/C(C)=C/CC/C(C)=C/CC/C(C)=C/CC/C(C)=C/CC/C(C)=C/CC/C(C)=C/CC1=CC(=O)C(C)=C(C)C1=O
- e(-) (MNXM861; chebi:10545)

The same reaction in each source database:
- MetaCyc RXN-15451: a plastoquinone [inside] + 2 E- [inside] + 4 H+ [inside] => a plastoquinol [inside] + 2 H+ [outside]
- ModelSEED rxn40737: 4 H+ [inside] + Plastoquinone A [inside] + 2 e- [inside] = 2 H+ [outside] + Plastoquinol-9 [inside]
